Automatic matches of the figure's words to Homo sapiens gene names (unchecked): VASN, ENO2, AFM, COL18A1, PLG, MB, APLP2, A2M, CLSTN3, APP, IGHG3, ATR, LPP, C4B, C4A, C6, C2

Caption: Network 1 (antigen presentation, cell-mediated immune response, and humoral immune response) generated by pathway analysis of the hot list. This network is displayed as nodes (genes or gene products) and edges. “Acts on” and “inhibits” edges may also include a binding event. Lines indicate biological relationships between nodes. Blue proteins are downregulated in individuals who are mutation carriers, and red proteins are upregulated. Uncolored proteins were not found to be different in our study but are linked by pathway analyses. Fx indicates function.
Paper: Proteomic Changes in Cerebrospinal Fluid of Presymptomatic and Affected Persons Carrying Familial Alzheimer Disease Mutations. John M. Ringman, et al. Arch Neurol. ;69(1):96-104. PMC3632731, F1
Pathway figure: Network 1 (antigen presentation, cell-mediated immune response, and humoral immune response) generated by pathway analysis of the hot list
